Operon: pck
Organism: Escherichia coli K-12 MG1655
Source: RegulonDB 14.5
Location: 3532818-3534440, forward strand
Promoter sequences: the transcription start is the capital letter

Genes in order:
1. pck (b3403): phosphoenolpyruvate carboxykinase (ATP)

Transcription units:
- pck, from promoter pckp (sigma70), start -139 from pck, sequence gatttaaccttttgagaacattttccacacctaaaatgctatttctgcgataatagcaacCgtttcgtgacaggaatcacg; activated by CRP-cyclic-AMP, DcuR-P, Cra; repressed by CRP-cyclic-AMP. Unrated evidence, PMID 10753455, 7493933, 33417680, 24814025.
